Complex: Nuclear exosome complex, Dis3-Exosc10 variant
Organism: Mus musculus
Complex Portal accession: CPX-594
Also called: Nuclear exosome complex, Rrp44-Rrp6 variant
Assembly: Heteroundecamer

3-prime to 5-prime exo- and endoribonuclease complex that is involved in RNA maturation and degradation which include the removal of unstable and aberrant transcripts and may also regulate the levels of specific transcripts in response to environmental factors. Restricted to processing linear and circular single-stranded RNAs only. RNAs with complex secondary structures, particularly at the 3-prime end of the molecule, may have to be unwound or pre-processed by co-factors prior to entering the complex. Although some RNAs may be targeted directly to the catalytic subunits, the majority of substrates enter the barrel-like structure of the exosome through a pore at the centre of the cap and are threaded through the central channel in a 3-prime to 5-prime orientation. The ribonuclease activity of the catalytic subunits facilitate the degradation process. A number of different exosome variants exist in the cell that are distinguished by the inclusion of their respective catalytic subunit(s): the main cytoplasmic exosome with DIS3L (CPX-596) or DIS3L and EXOSC10 (CPX-601), the main nuclear exosome with DIS3 and EXOSC10 (this complex), the nucleolar exosome with EXOSC10 (CPX-595) and a rare variant found in both, the nucleus and cytosol, (CPX-598). The nuclear RNA exosome is involved in a) proper maturation of most RNA species such as intron-removal from pre-mRNAs and tRNA precursors and rRNA, snRNA, snoRNA, lncRNA and enhancer RNA processing, especially the removal of their 3-prime ends, b) the elimination of RNA processing by-products and non-coding, cryptic transcripts, such as upstream antisense RNA species (uaRNA), enhancer RNAs (eRNAs), heterochromatin-forming repetitive elements (ribosomal DNA repeats and centromeres) and long non-coding RNAs, c) the elimination of mRNAs with processing defects and mRNAs that fail to undergo proper splicing or 3-prime end formation and d) gene expression either by mRNA processing or coordination of intron retention leading to regulation of decay of otherwise intact mRNAs. Nuclear exosome activity therefore limits or excludes export of target RNAs to the cytoplasm. Possibly involved in the degradation of mRNAs with defects in their co-transcriptional packaging into ribonucleoprotein particles (mRNPs), retention of aberrant transcripts on the chromatin, immunoglobulin (Ig) class switch recombination (CSR), Ig variable region somatic hypermutation (SHM) transcription termination or DNA damage repair processes. A small amount of this complex has also been found in the cytoplasm.

Properties: The RNA exosome contains a catalytically inactive but evolutionarily conserved core complex of 9 subunits (Exo-9). This barrel-shaped Exo-9 is formed by a hexameric ring of RNase PH domain-containing subunits Exosc4 (RRP41) - Exosc9 (Rrp45), Exosc5 (Rrp46) - Exosc8 (Rrp43) and Exosc6 (Mtr3) - Exosc7 (Rrp42), and a peripheral cap consisting of S1 domain-containing components Exosc1 (Csl4), Exosc2 (Rrp4) and Exosc3 (Rrp40) located on the top of the ring structure. Exo-9 has no exoribonuclease activity although an active site created in the binding surface of Exosc4-Exosc9 may provide very low phosphorolytic activity. Exo-9 facilitates the binding and presentation of RNA for ribonucleolysis and serves as a scaffold for the association with the catalytic subunits. Full ribonuclease activity is only achieved when Dis3 (Rrp44) and Exosc10 (Rrp6) bind to the base of Exo-9 and to its cap-side, respectively.

Gene Ontology: 3'-5'-exoribonuclease activity (GO:0000175); endoribonuclease activity, producing 5'-phosphomonoesters (GO:0016891); RNA processing (GO:0006396); RNA binding (GO:0003723); nuclear exosome (RNase complex) (GO:0000176); RNA catabolic process (GO:0006401); nucleus (GO:0005634)

Components:
- magnesium(2+) (CHEBI:18420), 4 copies
- Exosc10 (Exosome complex component 10, UniProt P56960), 1 copy
- Exosc3 (Exosome complex component RRP40, UniProt Q7TQK4), 1 copy
- Exosc6 (Exosome complex component MTR3, UniProt Q8BTW3), 1 copy
- Exosc2 (Exosome complex component RRP4, UniProt Q8VBV3), 1 copy
- Exosc4 (Exosome complex component RRP41, UniProt Q921I9), 1 copy
- Exosc5 (Exosome complex component RRP46, UniProt Q9CRA8), 1 copy
- Dis3 (Exosome complex exonuclease RRP44, UniProt Q9CSH3), 1 copy
- Exosc7 (Exosome complex exonuclease RRP42, UniProt Q9D0M0), 1 copy
- Exosc8 (Exosome complex component RRP43, UniProt Q9D753), 1 copy
- Exosc1 (Exosome complex component CSL4, UniProt Q9DAA6), 1 copy
- Exosc9 (Exosome complex component RRP45, UniProt Q9JHI7), 1 copy

EC: 3.1.13, 3.1.26
Evidence: biological system reconstruction evidence based on inference from background scientific knowledge used in manual assertion (ECO:0005547)
References: PMID 23439679, PMID 20531386, PMID 17174896, PMID 26726035, PMID 23352926, PMID 24525139, PMID 23910895